A KEGG ortholog group

## Reactions catalysed
  Nitrite + H2O + 2 Oxidized ferredoxin <=> Nitrate + 2 Reduced ferredoxin (R00791)

## Pathways
  Nitrogen metabolism (map00910)
  Metabolic pathways (map01100)
  Microbial metabolism in diverse environments (map01120)
  Nitrogen cycle (map01310)

## Modules
  Assimilatory nitrate reduction, nitrate => ammonia (M00531)

## Functional classification
  Enzymes > 1. Oxidoreductases > 1.7  Acting on other nitrogenous compounds as donors > 1.7.7  With an iron-sulfur protein as acceptor > 1.7.7.2  ferredoxin---nitrate reductase

The ortholog described above: ferredoxin-nitrate reductase
KEGG ortholog K00367
Symbol: narB
EC: 1.7.7.2

## Genes in model organisms
  Synechocystis sp. PCC 6803: narB

## Cross-references
  COG: COG0243
  GO: 0047889

## References
  Rubio LM et al. A cyanobacterial narB gene encodes a ferredoxin-dependent nitrate reductase. Plant Mol Biol 30:845-50 (1996) PMID:8624415
